MNXR130104: hexanal dehydrogenase

Reaction: NADH (MNXM10) + hexanoyl-CoA (MNXM1103616) + H(+) (MNXM1) = CoA (MNXM727276) + hexanal (MNXM8718) + NAD(+) (MNXM8)
Mass and charge balanced.
Compounds:
- NADH (MNXM10; chebi:57945), C21H27N7O14P2, charge -2, SMILES NC(=O)C1=CN([C@@H]2O[C@H](COP(=O)([O-])OP(=O)([O-])OC[C@H]3O[C@@H](N4C=NC5=C4N=CN=C5N)[C@H](O)[C@@H]3O)[C@@H](O)[C@H]2O)C=CC1
- hexanoyl-CoA (MNXM1103616; chebi:62620), C27H42N7O17P3S, charge -4, SMILES CCCCCC(=O)SCCNC(=O)CCNC(=O)[C@H](O)C(C)(C)COP(=O)([O-])OP(=O)([O-])OC[C@H]1O[C@@H](N2C=NC3=C2N=CN=C3N)[C@H](O)[C@@H]1OP(=O)([O-])[O-]
- H(+) (MNXM1; mnx:PROTON), H, charge 1, SMILES [H+]
- CoA (MNXM727276; chebi:57287), C21H32N7O16P3S, charge -4, SMILES CC(C)(COP(=O)([O-])OP(=O)([O-])OC[C@H]1O[C@@H](N2C=NC3=C2N=CN=C3N)[C@H](O)[C@@H]1OP(=O)([O-])[O-])[C@@H](O)C(=O)NCCC(=O)NCCS
- hexanal (MNXM8718; chebi:88528), C6H12O, charge 0, SMILES CCCCCC=O
- NAD(+) (MNXM8; chebi:57540), C21H26N7O14P2, charge -1, SMILES NC(=O)C1=CC=C[N+]([C@@H]2O[C@H](COP(=O)([O-])OP(=O)([O-])OC[C@H]3O[C@@H](N4C=NC5=C4N=CN=C5N)[C@H](O)[C@@H]3O)[C@@H](O)[C@H]2O)=C1
EC numbers: 1.2.1.-; 1.2.1.57 (butanal dehydrogenase)

The same reaction in each source database:
- SABIO-RK 10854: NAD+ + Coenzyme A + Hexanal = NADH + H+ + Hexanoyl-CoA
- ModelSEED rxn37163 (hexanal dehydrogenase; RXN-12568.c.metaexp.NAD_NADH): NAD + CoA + hexanal = NADH + H+ + Hexanoyl-CoA
